Regulon: RcnR regulon
Species: Klebsiella pneumoniae subsp. pneumoniae MGH 78578
Database: RegPrecise 3
Biological process: Cobalt resistance; Nickel resistance
Effector: Nickel ion, (Ni2+); Cobalt ion, (Co2+)
Regulator family: CsoR
Regulator locus tag: KPN_00424
Regulog: RcnR - Enterobacteriales
Regulator type: Transcription factor
Regulation mode: repressor
Size: 2 genes in 2 operons
Method: comparative genomics reconstruction; positions are relative to the first gene's start codon

Regulated operons:
Operon rcnA
  Sites: TACTGGGGGGTAGTA at -67 (score 5.2); TACTGGGGGGGAGTA at -46 (score 5.4)
  rcnA (KPN_00423): Nickel/cobalt efflux transporter RcnA
Operon rcnR
  Sites: TACTCCCCCCCAGTA at -61 (score 5.4); TACTACCCCCCAGTA at -40 (score 5.2)
  rcnR (KPN_00424): Cobalt and nickel resistance transcriptional regulator RcnR
